# Prune belly syndrome
KEGG disease H02129
Also called: Triad syndrome; Eagle-Barret syndrome; Abdominal musculature deficiency syndrome
Category: Congenital malformation

Prune belly syndrome (PBS) is a rare congenital anomaly characterized by deficient or absent abdominal wall musculature, hypotonia, ectasia of the urinary system, and bilateral intra-abdominal testes. A homozygous loss-of-function mutation of muscarinic acetylcholine receptor M3 (CHRM3) has been described from patients with a PBS-like syndrome. CHRM3 encodes the major receptor mediating urinary bladder contraction upon micturition.

[Genes]
CHRM3 (cholinergic receptor muscarinic 3)

[Pathways]
Cholinergic synapse (hsa04725)
Neuroactive ligand signaling (hsa04082)
Neuroactive ligand-receptor interaction (hsa04080)
Calcium signaling pathway (hsa04020)

[Networks]
Neuroactive ligand signaling (nt06544)

[Classification]
Human diseases in ICD-11 classification > 20 Developmental anomalies > Multiple developmental anomalies or syndromes > LD2F  Syndromes with multiple structural anomalies, without predominant body system involvement
Pathway-based classification of diseases > Signal transduction > nt06544  Neuroactive ligand signaling

[Cross-references]
ICD-11: LD2F.10
MeSH: D011535
OMIM: 100100

[References]
Williams DI and Burkholder GV. The prune belly syndrome. J Urol 98:244-51 (1967) PMID:4382958
Weber S et al. Muscarinic Acetylcholine Receptor M3 Mutation Causes Urinary Bladder Disease and a Prune-Belly-like Syndrome. Am J Hum Genet 89:668-74 (2011) doi:10.1016/j.ajhg.2011.10.007
Ekwunife OH et al. Prune belly syndrome: early management outcome of nine consecutive cases. Niger J Clin Pract 17:425-30 (2014) doi:10.4103/1119-3077.134012
Hassett S et al. Prune belly syndrome. Pediatr Surg Int 28:219-28 (2012) doi:10.1007/s00383-011-3046-6
